Curated chemical-gene interactions, Comparative Toxicogenomics Database
Organism: Rattus

The compound results in increased expression of protein:
- CAT, CYBB, SOD1 (PMID 36341877)

Effects on cell and tissue processes:
- [the compound results in increased detection of oxidative stress] which results in increased abundance of Thiobarbituric Acid Reactive Substances, in Heart (PMID 36341877)

Compound: Chlorpyrifos (MeSH D004390)
